PAS (AAUAAA) (Poly-A signal)
Signalling relations curated in SPIKE. Organism: Homo sapiens.

Upstream: CPSF activates (+) PAS (AAUAAA) [Neilson 2010, PMID 20211174]